# APOB
Organism: Homo sapiens
Protein name: Apolipoprotein B-100

Receptors in cell-cell communication lists:
LDLR (Low-density lipoprotein receptor): listed by Baccin 2019 (via LIANA), CellTalkDB, Cellinker (via LIANA), ConnectomeDB2025, EMBRACE (via LIANA), ICELLNET v2, LIANA consensus, LRdb, NicheNet v1, NicheNet v2, OmniPath ligrecextra, Ramilowski 2015, connectomeDB2020, iTALK; secreted ligand; literature supported; stimulation; PMID 24447298, 11327878, 12031600, 15840700, 11986215
LRP2 (Low-density lipoprotein receptor-related protein 2): listed by Baccin 2019 (via LIANA), CellTalkDB, Cellinker (via LIANA), ConnectomeDB2025, EMBRACE (via LIANA), ICELLNET v2, LIANA consensus, LRdb, NicheNet v1, NicheNet v2, OmniPath ligrecextra, Ramilowski 2015, connectomeDB2020, iTALK; secreted ligand; inferred from the human pair; literature supported; predicted; PMID 10330424, 16713569
LSR (Lipolysis-stimulated lipoprotein receptor): listed by Baccin 2019 (via LIANA), CellTalkDB, Cellinker (via LIANA), EMBRACE (via LIANA), ICELLNET v2, LIANA consensus, LRdb, NicheNet v2, OmniPath ligrecextra, Ramilowski 2015, connectomeDB2020, iTALK; secreted ligand; literature supported; PMID 29178324, 7615497
OLR1 (Oxidized low-density lipoprotein receptor 1): listed by Baccin 2019 (via LIANA), CellTalkDB, ConnectomeDB2025, EMBRACE (via LIANA), LIANA consensus, LRdb, NicheNet v2, OmniPath ligrecextra, Ramilowski 2015, connectomeDB2020, iTALK; secreted ligand; literature supported; PMID 9763524
CALCR (Calcitonin receptor): listed by CellTalkDB, EMBRACE (via LIANA), LIANA consensus, LRdb, NicheNet v1, NicheNet v2, OmniPath ligrecextra, Ramilowski 2015, iTALK; putative; predicted; PMID 32196115
LRP6 (Low-density lipoprotein receptor-related protein 6): listed by CellTalkDB, ConnectomeDB2025, EMBRACE (via LIANA), LIANA consensus, LRdb, NicheNet v1, OmniPath ligrecextra, Ramilowski 2015, iTALK; putative; predicted; PMID 22461740, 22128165, 18948618
LRP8 (Low-density lipoprotein receptor-related protein 8): listed by CellTalkDB, EMBRACE (via LIANA), LIANA consensus, LRdb, NicheNet v1, NicheNet v2, OmniPath ligrecextra, Ramilowski 2015, iTALK; putative; predicted; PMID 32196115
ITGB2 (Integrin beta-2): listed by CellTalkDB, EMBRACE (via LIANA), LIANA consensus, LRdb, NicheNet v2, OmniPath ligrecextra, Ramilowski 2015, iTALK; putative; PMID 32196115
ITGAM (Integrin alpha-M): listed by CellTalkDB, LIANA consensus, LRdb, NicheNet v2, OmniPath ligrecextra, Ramilowski 2015, iTALK; putative; PMID 32196115
LRP1 (Prolow-density lipoprotein receptor-related protein 1): listed by CellTalkDB, LIANA consensus, LRdb, NicheNet v1, NicheNet v2, OmniPath ligrecextra; predicted; PMID 32196115
VLDLR (Very low-density lipoprotein receptor): listed by CellTalkDB, LIANA consensus, LRdb, NicheNet v1, NicheNet v2, OmniPath ligrecextra; predicted; PMID 32196115
ADRB2 (Beta-2 adrenergic receptor): listed by CellTalkDB, LIANA consensus, LRdb, NicheNet v2, OmniPath ligrecextra; PMID 32196115
TLR4 (Toll-like receptor 4): listed by CellTalkDB, LIANA consensus, LRdb, NicheNet v2, OmniPath ligrecextra; PMID 32196115
TLR6 (Toll-like receptor 6): listed by CellTalkDB, LIANA consensus, LRdb, NicheNet v2, OmniPath ligrecextra; PMID 32196115
ENO1 (Alpha-enolase): listed by ConnectomeDB2025, ICELLNET v2, LIANA consensus, connectomeDB2020; secreted ligand; PMID 29997113
MTTP (Microsomal triglyceride transfer protein large subunit): listed by CellTalkDB, LIANA consensus, LRdb, OmniPath ligrecextra; PMID 29650752, 9915855, 26224785, 11358959, 27487388
TREM2 (Triggering receptor expressed on myeloid cells 2): listed by Cellinker (via LIANA), ConnectomeDB2025, LIANA consensus, NicheNet v2; PMID 27477018
APOBR (Apolipoprotein B receptor): listed by CellChatDB v2, CellPhoneDB v5, OmniPath ligrecextra; ApoB signalling; cell-cell contact; Signaling by Apolipoprotein; ligand-receptor
TREM2+TYROBP: listed by CellChatDB v2, CellPhoneDB v5, OmniPath ligrecextra; ApoB signalling; cell-cell contact; Signaling by Apolipoprotein; ligand-receptor; PMID 27477016
SCARB1 (Scavenger receptor class B member 1): listed by ConnectomeDB2025, NicheNet v1; predicted; PMID 23812625
AVPR2 (Vasopressin V2 receptor): listed by NicheNet v1; predicted
CD36 (Platelet glycoprotein 4): listed by NicheNet v1; predicted
CD4 (T-cell surface glycoprotein CD4): listed by NicheNet v1; predicted
EGFR (Epidermal growth factor receptor): listed by NicheNet v1; predicted
ERBB2 (Receptor tyrosine-protein kinase erbB-2): listed by NicheNet v1; predicted
FZD4 (Frizzled-4): listed by NicheNet v1; predicted
GPC1 (Glypican-1): listed by NicheNet v1; predicted
IGF2R (Cation-independent mannose-6-phosphate receptor): listed by NicheNet v1; predicted
MET (Hepatocyte growth factor receptor): listed by NicheNet v1; predicted
P2RY14 (P2Y purinoceptor 14): listed by NicheNet v1; predicted
PTPRF (Receptor-type tyrosine-protein phosphatase F): listed by NicheNet v1; predicted
SCARF1 (Scavenger receptor class F member 1): listed by NicheNet v1; predicted
SDC1 (Syndecan-1): listed by NicheNet v1; predicted
SDC2 (Syndecan-2): listed by NicheNet v1; predicted
SDC3 (Syndecan-3): listed by NicheNet v1; predicted
SDC4 (Syndecan-4): listed by NicheNet v1; predicted
TFRC (Transferrin receptor protein 1): listed by NicheNet v1; predicted